SEC24B-AS1 (Homo sapiens): relations recorded in Comparative Toxicogenomics Database
Pathway Commons computed the links between genes from records about chemicals. Many just mean that two genes share a chemical or a treatment in the cited papers.

SEC24B-AS1 has its expression controlled by NOG [PMID 27188386].
SEC24B-AS1 is affected by cisplatin [PMID 27392435]; dorsomorphin [PMID 27188386]; entinostat [PMID 26272509, 27188386]; mercury dibromide [PMID 26272509, 27188386]; methylmercury chloride [PMID 28001369]; p-chloromercuribenzoic acid [PMID 26272509, 27188386]; phenylmercury acetate [PMID 26272509, 27188386]; rotenone [PMID 29955902]; sunitinib [PMID 31533062]; valproic acid [PMID 26272509, 27188386, 28001369].